Gallbladder cancer
Organism: Homo sapiens
Source: CPAD, cancer

Members (9):
- BIRC3, BRD4, EIF3D, LASP1, NOX1, PHB1, SPOCK1, TACSTD2, TGFA